Regulated operon: yjgB
Species: Bacillus subtilis 168
Database: DBTBS 4.1

Genes
Genes Synonyms Direction Genome position Function COG ID
yjgB
- 1284870..1285445

 

Operon evidence: Genome analysis
Reference:

Promoters

Binding factor Regulation Location Absolute position Binding seq.(cis-element) Experimental evidence
SigB Promoter ND 1285465..1285505 ACATGTTTCGTTGCAAAAACACGGGGAAACGGAATGGTAGA Petersohn A, et al. (1999): HB

Terminator

Terminator sequence Absolute position Position from stop codon Free energy [kcal/mol] Downstream of
CCTACGCGGCTATTCAGCCGCTTTTTTAGTGGACAA
     >>>>>>    <<<<<<
1284845..1284860
10..25
-11.6
yjgB
